Reaction: (8Z,11Z,14Z,17Z)-eicosatetraenoyl-CoA (MNXM1104574) + a glycerolipid (MNXM55310) = an (8Z,11Z,14Z,17Z)-eicosatetraenoyl-containing glycerolipid (MNXM146021) + CoA (MNXM727276)
Not balanced or not checked.
Compounds:
- (8Z,11Z,14Z,17Z)-eicosatetraenoyl-CoA (MNXM1104574; chebi:74265), C41H62N7O17P3S, charge -4, SMILES CC/C=C\C/C=C\C/C=C\C/C=C\CCCCCCC(=O)SCCNC(=O)CCNC(=O)[C@H](O)C(C)(C)COP(=O)([O-])OP(=O)([O-])OC[C@H]1O[C@@H](N2C=NC3=C2N=CN=C3N)[C@H](O)[C@@H]1OP(=O)([O-])[O-]
- a glycerolipid (MNXM55310; metacycM:Glycerolipids), H4*, charge 0, SMILES [H][*]([H])([H])[H]
- an (8Z,11Z,14Z,17Z)-eicosatetraenoyl-containing glycerolipid (MNXM146021; chebi:90082), C20H31O*, charge 0, SMILES [*]C(=O)CCCCCC/C=C\C/C=C\C/C=C\C/C=C\CC
- CoA (MNXM727276; chebi:57287), C21H32N7O16P3S, charge -4, SMILES CC(C)(COP(=O)([O-])OP(=O)([O-])OC[C@H]1O[C@@H](N2C=NC3=C2N=CN=C3N)[C@H](O)[C@@H]1OP(=O)([O-])[O-])[C@@H](O)C(=O)NCCC(=O)NCCS

The same reaction in each source database:
- MetaCyc: (8Z,11Z,14Z,17Z)-icosatetraenoyl-CoA + a glycerolipid => a [glycerolipid]-(8Z,11Z,14Z,17Z)-icosatetraenoate + coenzyme A

Names: 1-acylglycerophosphocholine O-acyltransferase
EC numbers: 2.3.1.23 (1-acylglycerophosphocholine O-acyltransferase)
Source identifiers: MetaCyc RXN-16042
MetaNetX MNXR119796
